Proposed Pathway of BJF for the Treatment of Skeletal Muscle Dysfunction in COPD
Bufei Jianpi Formula Improves Mitochondrial Function and Suppresses Mitophagy in Skeletal Muscle via the Adenosine Monophosphate-Activated Protein Kinase Pathway in Chronic Obstructive Pulmonary Disease. Jing Mao, et al. Front Pharmacol. 2020;11:587176. PMC7773703, F11

The Proposed Pathway of BJF for the Treatment of Skeletal Muscle Dysfunction in COPD. BJF improves skeletal muscle and mitochondrial function in COPD rats and L6 cells by promoting mitochondrial biogenesis and suppressing mitophagy via the AMPK pathway.

Text mining of the figure suggests these Mus musculus genes: Nfe2l1, Nfe2l2, Tfam, Pink1
